Organism: Homo sapiens
Source: TRRUST v2
Content: regulatory links found by sentence-based text mining and checked by hand

Activated targets (2):
- BCL2L1 (BCL2 like 1): PMID 20585448
- IGF1 (insulin like growth factor 1): PMID 22419735

Repressed targets (1):
- BCL6 (BCL6 transcription repressor): PMID 16819511

Targets, direction not stated (5):
- ESR2 (estrogen receptor 2): PMID 11731618
- IFNG (interferon gamma): PMID 15528362
- ESR1 (estrogen receptor 1): PMID 11731618
- CCND1 (cyclin D1): PMID 14645506
- CEL (carboxyl ester lipase): PMID 9841868

Transcription factor: STAT5B (signal transducer and activator of transcription 5B)
